Caption: (A) A balanced agonist binding to a balanced receptor in an unbiased system may display equivalent potencies for two different pathways, such as G protein and βarrestin, under assay conditions with similar amplification levels. (B) Biased agonism, or ‘druggable’ biased signaling, is encoded through the ligand. The ligand-receptor-effector complex generates distinct conformation(s) that preferentially signal through certain pathways relative to other pathways (βarrestin biased relative to G protein in this example). Unlike the balanced agonist in panel (A), a βarrestin biased agonist may display a left shift in potency relative to the G protein pathway under the same assay conditions. (C) Biased receptors, such as G protein-biased receptors that lack C-terminal phosphorylation sites necessary for βarrestin recruitment, signal preferentially through one pathway relative to another (G protein biased signaling in this example) despite being stimulated by a balanced agonist. Similar to biased ligands, biased receptors will also display a left shift of one pathway relative to another that may not be observed at an unbiased receptor under the same assay conditions. (D) System bias may be due to differential expression of signaling effectors or other cofactors. For example, higher expression of certain GRK and/or βarrestin isoforms can bias signaling towards the βarrestin pathway (shown here). Alternatively, lack of GRKs or βarrestins can bias signaling towards the G protein pathway (not shown).
Paper: Biased Signalling: From Simple Switches to Allosteric Microprocessors. Jeffrey S Smith, et al. Nat Rev Drug Discov. ;17(4):243-260. PMC5936084, F1
Pathway figure: Biased Signalling: From Simple Switches to Allosteric Microprocessors
